yersinopine biosynthetic gene cluster from Yersinia pestis CO92 (MIBiG BGC0002490)

Organism: Yersinia pestis CO92 (NCBI taxon 214092)
Biosynthetic class: other
Locus: AL590842.1, positions 1507268-1513232
Annotation: completeness unknown, quality questionable.

Compounds
- yersinopine

Genes, in cluster order
- YPO1343 (CAL19995.1; 378 aa, + strand): putative periplasmic binding protein
- YPO1344 (CAL19996.1; 301 aa, + strand): FecCD transport family protein. predicted role: transport
- YPO1345 (CAL19997.1; 261 aa, + strand): putative transport ATP-binding protein. predicted role: transport
- YPO1346 (CAL19998.1; 262 aa, + strand): conserved hypothetical protein. predicted role: biosynthetic; domains CntL
- YPO1347 (CAL19999.1; 456 aa, + strand): putative exported protein. predicted role: biosynthetic; domains CntM
- YPO1348 (CAL20000.1; 281 aa, + strand): putative membrane protein. predicted role: transport

References: PMID 32817386